Pathway figure: Biosynthetic pathway for glutarate production
Paper: Efficient Production of the Dicarboxylic Acid Glutarate by Corynebacterium glutamicum via a Novel Synthetic Pathway. Fernando Pérez-García, et al. Front Microbiol. 2018;9:2589. PMC6218589, F1
Possible Homo sapiens genes, matched automatically to the figure's text: WDTC1

Caption: Schematic representation of the metabolic engineering strategy for glutarate production by recombinant C. glutamicum. The biosynthetic pathway for glutarate production was implemented by heterologous expression in a L-lysine producer and coupled with endogenous L-glutamate synthesis. PPP, pentose phosphate pathway; TCA, tricarboxylic acid cycle; AR, anaplerotic reactions; glnA, glutamine synthase gene; gltBD, glutamine aminotransferase complex genes; gdh, glutamate dehydrogenase; ldcC, L-lysine decarboxylase; patA, putrescine transaminase; patD, γ-aminobutyraldehyde dehydrogenase; gabT, GABA/5AVA amino transferase gene; gabD, succinate/glutarate-semialdehyde dehydrogenase gene. Magenta arrows depict transamination reaction in the 5AVA pathway. Green arrows depict transamination reaction in the glutarate pathway. Gray shadowed genes are originally from E. coli and were added by heterologous overexpression. Green shadowed genes are originally from C. glutamicum, P. putida, P. syringae, or P. stutzeri and were added by heterologous overexpression.
